Pathway figure: Biosynthetic pathways and related genes regulation of bioactive ingredients in mulberry leaves
Paper: Biosynthetic pathways and related genes regulation of bioactive ingredients in mulberry leaves. Na Lu, et al. Plant Signal Behav. 2023;18(1):2287881. PMC10761104, F4

Caption: Biosynthetic pathway of DNJ alkaloid in mulberry leaves. The solid lines represent the enzymes that have been characterized clearly. The dotted lines represent possible DNJ biosynthetic enzyme.
